The Trypanosoma P166 Protein (P166) Family (TC 9.B.439)
=======================================================

Transporter Classification Database family. Class 9: Incompletely Characterized Transport Systems; subclass 9.B: Putative transport proteins. 5 transport systems.

9.B.439.1.1  p166 protein of 1501 aas and one C-terminal TMS (Schimanski et al. 2022). p166 provides a link between the trypanosome mitochondrial DNA and the flagellum, mediating genome segregation (Zhao et al. 2008).
Example: p166 of Trypanosma brucei
Protein: B8XN38 - p166 - Trypanosoma brucei - 1 TMS

9.B.439.1.2  Uncharacterized protein of 1246 aas and one C-terminal TMS.
Example: UP of Phytomonas sp. isolate Hart1
Protein: CCW66757.1 - unnamed protein product - Phytomonas sp. isolate Hart1 - 1 TMS

9.B.439.1.3  Uncharacterized protein of 1371 aas and one C-terminal TMS.
Example: UP of Leptomonas pyrrhocoris
Protein: XP_015654779.1 - hypothetical protein ABB37_07690 - Leptomonas pyrrhocoris - 1 TMS

9.B.439.1.4  Uncharacterized protein of 1315 aas and one C-terminal TMS.
Example: UP of Leishmania tarentolae
Protein: GET87011.1 - hypothetical protein, conserved - Leishmania tarentolae - 1 TMS

9.B.439.1.5  Uncharacteerized protein of 1017 aas and one C-terminal TMS.
Example: UP of Angomonas deanei
Protein: CAD2219674.1 - hypothetical protein ADEAN_000718300 - Angomonas deanei - 1 TMS